MNXR168372: mycobacterial beta-ketoacyl-[acyl carrier protein] synthase III

Reaction: 3-oxotetradecanoyl-[ACP] + CO2 + CoA = dodecanoyl-CoA + carboxyacetyl-[acyl-carrier protein]
Not balanced or not checked.
EC numbers: 2.3.1.301 (mycobacterial beta-ketoacyl-[acyl carrier protein] synthase III)

The same reaction in each source database:
- Rhea 43640: dodecanoyl-CoA + malonyl-[ACP] + H(+) = 3-oxotetradecanoyl-[ACP] + CO2 + CoA
